Caption: Schematic representation showing the link between the choline synthesis and the Wnt-mediated β-catenin pathway. (a) Normal breast tissue: In a normal breast tissue Wnt (green polygon) signalling is absent and β-catenin (brown rectangles) level is maintained low in the cell cytosol due to phosphorylation (red stars) and degradation of β-catenin. Also, cyclin D1 (red circles) translocates to the nucleus at a reduced rate to participate in G1 to S phase transition. The cell division rate is regulated. Phosphatidyl choline (PtdCho; blue rectangle) which is a membrane phospholipid, converts into phosphocholine (PCho; brown triangle) in the cytosol by the activity of phospholipase D (PLD; grey circle). (b) Malignant breast tissue: During malignancy, Wnt signalling is active and hence β-catenin increases in the cytosol which can translocate to the nucleus and bind to cyclin D1 (brown rectangle + red circle), to increase the rate of cellular transcription. With the increase in cellular proliferation, membrane requirement for PtdCho increases which in turn leads to increased PLD activity (double grey circle). PCho increases in the cell cytosol, thereby increasing the tCho levels. Increased cytosolic β-catenin levels also increases the activity of PLD.
Paper: Is there an association between enhanced choline and β-catenin pathway in breast cancer? A pilot study by MR Spectroscopy and ELISA. Khushbu Agarwal, et al. Sci Rep. 2017;7:2221. PMC5440410, F1
Pathway figure: Schematic representation showing the link between the choline synthesis and the Wnt-mediated Beta-catenin pathway
